Organism: Oryctolagus cuniculus
Source: CORUM
Cell line: articular chondrocytes
Purification: coimmunoprecipitation; pull down
Reference: PMID 22298781

Subunits (3):
- CTNNB1 (catenin beta 1): Catenin beta 1
- CTNNA1 (catenin alpha 1): Catenin alpha-1
- GLI3 (GLI family zinc finger 3): GLI family zinc finger 3

Complex: CTNNA1-CTNNB1-GLI3R complex
Chondrocytes, a unique cell type in cartilage tissue, are responsible for the regulation of anabolic and catabolic homeostasis in cartilage-specific extracellular matrix synthesis. Activation of Wnt/beta-catenin signaling induces dedifferentiation of articular chondrocytes, resulting in suppression of type II collagen expression. Alpha-catenin inhibits beta-catenin-Tcf/Lef (T-cell factor/lymphoid-enhancing factor) transcriptional activity in articular chondrocytes with a concomitant recovery of type II collagen expression. Alpha-catenin therefor recruits the transcriptional repressor Gli3R to beta-catenin to inhibit beta-catenin transcriptional activity. The ternary complex, Gli3R-(alpha-catenin)-(beta-catenin), mediates Indian Hedgehog (Ihh)-dependent activation of Wnt/beta-catenin signaling in articular chondrocytes. Gli3R is the short transcription-repressing form of the transcription factor Gli3.
Synonyms: Gli3R-(alpha-Catenin)-(beta-Catenin) complex
Functions: regulation of canonical Wnt signaling pathway; negative regulation of beta-catenin-TCF complex assembly; collagen biosynthetic process
Disease: The Ihh-dependent activation of Wnt/beta-catenin signaling plays important roles in osteoarthritic cartilage destruction.
